MetaCore-generated pathway of differentially expressed genes involved in protein kinase A (PKA) signaling
Molecular Pathway Analysis Indicates a Distinct Metabolic Phenotype in Women With Right-Sided Colon Cancer. Yazhi Sun, et al. Transl Oncol. 2020 Jan;13(1):42-56. PMC6883319, F3

MetaCore-generated pathway of differentially expressed genes involved in protein kinase A (PKA) signaling. Experimental data from all three GSE data sets is linked to and visualized on the maps as thermometer-like figures. Upward thermometers have red color and indicate upregulated signals and downward (blue) ones indicate downregulated expression levels of the genes. Annotations are listed in supplemental materials.

Candidate Homo sapiens genes, from OCR of the figure and alias matching: SMAD3, AKAP3, SMAD4, PDPK1, NFKBIB, AKAP11, NFKBIA, AKAP8, AKAP12, PDE3A, APC, PDE4D, PHKB, CREB1, HTR1A, BAD
